Suppositional pathway of AT together with PS-induced apoptosis in HepG2 cells
Synergistic Effects of The Enhancements to Mitochondrial ROS, p53 Activation and Apoptosis Generated by Aspartame and Potassium Sorbate in HepG2 Cells. Daofeng Qu, et al. Molecules. 2019 Feb;24(3):457. PMC6384600, F7

Suppositional pathway of AT together with PS-induced apoptosis in HepG2 cells. AT together with PS induced mitochondrial signaling pathway-mediated apoptosis in HepG2 cells. ROS was also involved in this pathway. Short upward arrows symbolize the up-regulated mRNA or protein content, while short downward arrows symbolize the down-regulated mRNA or protein content. Solid lines symbolize direct action, while dotted lines symbolize possible actions.
